ATP driven transport in Clostridioides difficile 630
Subsystem of Larocque2014 - Metabolic reconstruction of Clostridium difficile pathogenic strain 630 (iMLTC806cdf) (BioModels MODEL1409240004), a genome-scale metabolic model of Clostridioides difficile 630. It holds 1 reaction.

- H2O [cytosol] + ATP [cytosol] + D-Tagaturonate [extracellular] => phosphate [cytosol] + ADP [cytosol] + D-Tagaturonate [cytosol]. D-Tagaturonate transporter, no gene assigned.